HSF4: pathway-derived functional interactions
Reactome functional interaction network. Organism: Homo sapiens.

- HSF4 is acted on by [expression control] SUZ12.